Organism: Escherichia coli K-12 MG1655
EC: 1.14.13.149
General function: Involved in oxidoreductase activity
Specific function: May be part of a multicomponent oxygenase involved in phenylacetyl-CoA hydroxylation

## Reactions
Phenylacetyl-CoA + Oxygen + NADPH + Hydrogen ion <=> 2-(1,2-Epoxy-1,2-dihydrophenyl)acetyl-CoA + Water + NADP

## Pathways
Microbial metabolism in diverse environments (ec01120); Phenylalanine metabolism (ec00360)

## Metabolites
2-(1,2-Epoxy-1,2-dihydrophenyl)acetyl-CoA; Hydrogen ion; NADP; NADPH; Oxygen; Phenylacetyl-CoA; Water

## Gene Ontology
Function: binding; catalytic activity; cation binding; ion binding; metal ion binding; oxidoreductase activity; transition metal ion binding
Process: metabolic process; oxidation reduction

## References
PMID 9278503, PMID 10766858, PMID 9748275, PMID 16738553

Protein: Phenylacetic acid degradation protein paaA (paaA, b1388, UniProt P76077)